limonene 1,2-monooxygenase
Rhea reaction RHEA:26097

Enzyme classification: EC 1.14.13.107, limonene 1,2-monooxygenase
Equation: (4R)-limonene + NADPH + O2 + H(+) = limonene 1,2-epoxide + NADP(+) + H2O
Left side:
- (4R)-limonene: CHEBI:15382; formula C10H16, charge 0; SMILES C=C(C)[C@H]1CC=C(C)CC1
- NADPH [NADPH(4−)]: CHEBI:57783; formula C21H26N7O17P3, charge -4; SMILES NC(=O)C1=CN([C@@H]2O[C@H](COP(=O)([O-])OP(=O)([O-])OC[C@H]3O[C@@H](n4cnc5c(N)ncnc54)[C@H](OP(=O)([O-])[O-])[C@@H]3O)[C@@H](O)[C@H]2O)C=CC1
- O2 [dioxygen]: CHEBI:15379; formula O2, charge 0; SMILES O=O
- H(+) [hydron]: CHEBI:15378; formula H, charge 1; SMILES [H+]
Right side:
- limonene 1,2-epoxide: CHEBI:16431; formula C10H16O, charge 0; SMILES C=C(C)C1CCC2(C)OC2C1
- NADP(+) [NADP(3−)]: CHEBI:58349; formula C21H25N7O17P3, charge -3; SMILES NC(=O)c1ccc[n+]([C@@H]2O[C@H](COP(=O)([O-])OP(=O)([O-])OC[C@H]3O[C@@H](n4cnc5c(N)ncnc54)[C@H](OP(=O)([O-])[O-])[C@@H]3O)[C@@H](O)[C@H]2O)c1
- H2O [water]: CHEBI:15377; formula H2O, charge 0; SMILES O
Reaction SMILES (left to right): [H][C@]1(C(=C)C)CC=C(C)CC1.NC(=O)C1=CN([C@@H]2O[C@H](COP(=O)([O-])OP(=O)([O-])OC[C@H]3O[C@@H](N4C=NC5=C4N=CN=C5N)[C@H](OP(=O)([O-])[O-])[C@@H]3O)[C@@H](O)[C@H]2O)C=CC1.O=O.[H+]>>C=C(C)C1CCC2(C)OC2C1.NC(=O)C1=CC=C[N+]([C@@H]2O[C@H](COP(=O)([O-])OP(=O)([O-])OC[C@H]3O[C@@H](N4C=NC5=C4N=CN=C5N)[C@H](OP(=O)([O-])[O-])[C@@H]3O)[C@@H](O)[C@H]2O)=C1.[H]O[H]
Status: approved, chemically balanced.
Gene Ontology function: GO:0052601 limonene 1,2-monooxygenase [NAD(P)H) activity
Cross-references: MetaCyc RXN-9407; KEGG R09393

Enzymes curated in Swiss-Prot (1 proteins, 1 organisms):
- Rhodococcus erythropolis (Arthrobacter picolinophilus): limB, Limonene 1,2-monooxygenase (Q9EUT9)

Literature: PMID:10224006
